MNXR140080: glycine dehydrogenase (cytochrome)

Reaction: 2 H(+) (MNXM1) + glyoxylate (MNXM69) + NH4(+) (MNXM729302) + 2 a reduced c-type cytochrome (MNXM731959) = 2 an oxidized c-type cytochrome (MNXM230) + glycine (MNXM29) + H2O (WATER)
Mass and charge balanced.
Compounds:
- H(+) (MNXM1; mnx:PROTON), H, charge 1, SMILES [H+]
- glyoxylate (MNXM69; chebi:36655), C2HO3, charge -1, SMILES O=CC(=O)[O-]
- NH4(+) (MNXM729302; chebi:28938), H4N, charge 1, SMILES [H][N+]([H])([H])[H]
- a reduced c-type cytochrome (MNXM731959; metacycM:Cytochromes-C-Reduced), C34H32FeN4O4S2*2, charge -2, SMILES [*]SC(C)C1=C(C)C2=CC3=C(C(C)S[*])C(C)=C4C=C5C(C)=C(CCC(=O)[O-])C6=[N+]5[Fe-2]5(N7C(=CC1=[N+]25)C(C)=C(CCC(=O)[O-])C7=C6)N43
- an oxidized c-type cytochrome (MNXM230; metacycM:Cytochromes-C-Oxidized), C34H32FeN4O4S2*2, charge -1, SMILES [*]SC(C)C1=C(C)C2=CC3=C(C(C)S[*])C(C)=C4C=C5C(C)=C(CCC(=O)[O-])C6=[N+]5[Fe-]5(N7C(=CC1=[N+]25)C(C)=C(CCC(=O)[O-])C7=C6)N43
- glycine (MNXM29; chebi:57305), C2H5NO2, charge 0, SMILES [NH3+]CC(=O)[O-]
- H2O (WATER; mnx:WATER), H2O, charge 0, SMILES [H]O[H]
EC numbers: 1.4.2.1 (glycine dehydrogenase (cytochrome))

The same reaction in each source database:
- MetaCyc GLYCINE-DEHYDROGENASE-CYTOCHROME-RXN: glycine + H2O + 2 an oxidized c-type cytochrome => glyoxylate + ammonium + 2 a reduced c-type cytochrome + 2 H+
